Ligand: amoxapine
Type: synthetic organic, approved drug

Targets:
5-HT2A receptor [Htr2a] (antagonist; pKi 9.0; rat; PMID 8876023)
5-HT2C receptor [Htr2c] (antagonist; pKi 8.7; rat; PMID 8876023)
5-HT6 receptor [HTR6] (antagonist; pKi 7.3; human; PMID 8522988)
5-HT6 receptor [Htr6] (antagonist; pKi 7.5-8.2; rat; PMID 7680751, 7908055)
5-HT7 receptor [Htr7] (antagonist; pKi 7.4; rat; PMID 7908055)
NET [SLC6A2] (inhibitor, inhibition, non-selective; pKi 7.9; human)
SERT [SLC6A4] (inhibitor, inhibition, non-selective; pKi 7.7; human)